alpha-Linolenic Acid
Homo sapiens, Comparative Toxicogenomics Database, MeSH D017962

Alpha-Linolenic Acid results in increased expression of mRNA:
- GCLC, HMOX1, PTGS2 (PMID 17092368)
- PPARA, PPARD, VDR (PMID 19667161)
- CYP2A6, GSTA1 (PMID 28555106)
- BCHE (PMID 27106529)
- CPT1A (PMID 15307955)

Alpha-Linolenic Acid results in decreased activity of protein:
- CYP1A2, CYP2C19, CYP2C9, CYP2E1, CYP3A4 (PMID 16978661)
- DIO1, DIO2, DIO3 (PMID 30561685)

Alpha-Linolenic Acid results in increased activity of protein:
- GCLC (PMID 17092368)
- PPARG (PMID 20696231)

Alpha-Linolenic Acid binds to protein:
- NR1H4 (PMID 15307955)
- RXRA (PMID 16258897)

Alpha-Linolenic Acid results in increased secretion of protein:
- BCHE (PMID 27106529)

Alpha-Linolenic Acid results in increased expression of protein:
- CYP2A6 (PMID 28555106)

Interactions in context:
- alpha-Linolenic Acid promotes the reaction [GW 4064 results in increased expression of ABCB11 mRNA] (PMID 15307955)
- alpha-Linolenic Acid inhibits the reaction [Calcitriol results in increased expression of CYP24A1 mRNA] (PMID 19667161)
- NFE2L2 protein promotes the reaction [alpha-Linolenic Acid results in increased expression of CYP2A6 mRNA] (PMID 28555106)
- NFE2L2 protein promotes the reaction [alpha-Linolenic Acid results in increased expression of CYP2A6 protein] (PMID 28555106)
- CYP2C19 protein results in increased metabolism of [alpha-Linolenic Acid co-treated with NADP] (PMID 16978661)
- CYP2C9 protein results in increased metabolism of [alpha-Linolenic Acid co-treated with NADP] (PMID 16978661)
- [alpha-Linolenic Acid co-treated with Estradiol] results in increased expression of FADS1 mRNA (PMID 19576517)
- [[alpha-Linolenic Acid co-treated with Estradiol] results in increased expression of FADS1 mRNA] which affects the abundance of Fatty Acids, Unsaturated (PMID 19576517)
- [alpha-Linolenic Acid co-treated with Testosterone] results in decreased expression of FADS1 mRNA (PMID 19576517)
- [[alpha-Linolenic Acid co-treated with Testosterone] results in decreased expression of FADS1 mRNA] which affects the abundance of Fatty Acids, Unsaturated (PMID 19576517)
- Fulvestrant inhibits the reaction [[alpha-Linolenic Acid co-treated with Estradiol] results in increased expression of FADS1 mRNA] (PMID 19576517)
- NFE2L2 protein promotes the reaction [alpha-Linolenic Acid results in increased expression of GSTA1 mRNA] (PMID 28555106)
- [Eicosapentaenoic Acid co-treated with Docosahexaenoic Acids co-treated with alpha-Linolenic Acid] results in increased expression of IL1B protein (PMID 16305726)
- [Eicosapentaenoic Acid co-treated with Docosahexaenoic Acids co-treated with alpha-Linolenic Acid] results in decreased expression of IL4 protein (PMID 16305726)
- alpha-Linolenic Acid inhibits the reaction [GW 4064 results in increased expression of KNG1 mRNA] (PMID 15307955)
- alpha-Linolenic Acid inhibits the reaction [Chenodeoxycholic Acid results in increased activity of NR1H4 protein] (PMID 15307955)
- alpha-Linolenic Acid binds to and results in increased activity of PPARA protein (PMID 10403814, 16731579)
- Calcitriol promotes the reaction [alpha-Linolenic Acid results in increased expression of PPARA mRNA] (PMID 19667161)
- alpha-Linolenic Acid binds to and results in increased activity of PPARB protein (PMID 16731579)
- Calcitriol results in increased expression of [alpha-Linolenic Acid results in increased expression of PPARD mRNA] (PMID 19667161)
- alpha-Linolenic Acid binds to and results in increased activity of PPARG protein (PMID 16731579)
- alpha-Linolenic Acid binds to and results in increased activity of RXRA protein (PMID 16731579)
- [Calcitriol co-treated with alpha-Linolenic Acid] results in increased expression of VDR mRNA (PMID 19667161)

Effects on cell and tissue processes:
- alpha-Linolenic Acid inhibits the reaction [BCHE protein results in increased apoptotic process], in Hep G2 Cells (PMID 27106529)
- alpha-Linolenic Acid results in increased cell death, in Hep G2 Cells (PMID 28555106)
- [Linoleic Acid co-treated with alpha-Linolenic Acid] affects the reaction [betulin affects the reaction [[BRAF protein affects the susceptibility to Vemurafenib] which affects cell population proliferation]], in Skin, Cell Line, Tumor (PMID 29950559)
- [Linoleic Acid co-treated with alpha-Linolenic Acid] affects the reaction [fatostatin affects the reaction [[BRAF protein affects the susceptibility to Vemurafenib] which affects cell population proliferation]], in Skin, Cell Line, Tumor (PMID 29950559)
- [Linoleic Acid co-treated with alpha-Linolenic Acid] affects the reaction [SREBF1 protein affects the reaction [[BRAF protein affects the susceptibility to Vemurafenib] which affects cell population proliferation]], in Skin, Cell Line, Tumor (PMID 29950559)
- [Linoleic Acid co-treated with alpha-Linolenic Acid] promotes the reaction [[TVB-3664 co-treated with trametinib] results in decreased cell population proliferation], in Melanocytes, Cell Line, Tumor (PMID 37072838)
- alpha-Linolenic Acid inhibits the reaction [graphene oxide results in decreased cellular metabolic process], in Human Umbilical Vein Endothelial Cells (PMID 33221320)
- [Uranium affects fatty acid metabolic process] which results in increased abundance of and results in decreased secretion of alpha-Linolenic Acid, in Kidney Tubules, Proximal, Epithelial Cells, Cell Line (PMID 35525329)
- [alpha-Linolenic Acid co-treated with Linoleic Acid] inhibits the reaction [fatostatin promotes the reaction [Vemurafenib results in increased lipid catabolic process]], in Skin, Cell Line, Tumor, Mitochondria (PMID 29950559)
- [alpha-Linolenic Acid co-treated with Linoleic Acid] inhibits the reaction [Vemurafenib promotes the reaction [fatostatin results in increased lipid catabolic process]], in Skin, Cell Line, Tumor, Mitochondria (PMID 29950559)
- alpha-Linolenic Acid inhibits the reaction [graphene oxide results in decreased lipid droplet formation], in Human Umbilical Vein Endothelial Cells (PMID 33221320)
- [Pesticides results in increased positive regulation of fatty acid biosynthetic process] which results in increased abundance of alpha-Linolenic Acid, in Liver (PMID 27203212)
- [Linoleic Acid co-treated with alpha-Linolenic Acid] promotes the reaction [[TVB-3664 co-treated with trametinib] results in increased positive regulation of unsaturated fatty acid biosynthetic process], in Melanocytes, Cell Line, Tumor (PMID 37072838)
